# Rpa2-Rrn3 complex

Organism: Mus musculus
Source: CORUM
Purification: coimmunoprecipitation
Reference: PMID 15558034

Subunits (2):
- Rpa2 (replication protein A2): Replication protein A 32 kDa subunit
- Rrn3 (RRN3 RNA polymerase I transcription factor homolog (yeast)): RNA polymerase I-specific transcription initiation factor RRN3

Functions: rRNA transcription
